Pathway: L-homocysteine biosynthesis
Organism: Ectopseudomonas mendocina (strain ymp) (Pseudomonas mendocina)

Class: Amino-acid biosynthesis

Sub-pathway: L-homocysteine from S-adenosyl-L-homocysteine
Step 1 of 1: Adenosylhomocysteinase, gene ahcY (Pmen_0449), UniProt A4XPF3, EC 3.13.2.1
  S-adenosyl-L-homocysteine + H2O = L-homocysteine + adenosine [RHEA:21708]
  Cofactors: NAD(+)
  Location: Cytoplasm
  Function: May play a key role in the regulation of the intracellular concentration of adenosylhomocysteine.
  Evidence for the pathway: by sequence model
